SIS2 (SGD:S000001780)
GO-CAM causal activity model. Organism: Saccharomyces cerevisiae S288C.

Annotated activities:
- SIS2 acts in response to salt stress [mutant phenotype: PMID 9636153]
- SIS2 acts in regulation of mitotic cell cycle [genetic interaction: PMID 10022927]
- SIS2 acts in coenzyme A biosynthetic process [genetic interaction: PMID 19915539]
- SIS2 has protein serine/threonine phosphatase inhibitor activity; input PPZ1 [direct assay: PMID 9636153]
Other statements:
- SIS2 (contributes to phosphopantothenoylcysteine decarboxylase activity) [direct assay: PMID 19915539]
- SIS2 (located in chromatin) [direct assay: PMID 7705654]
- SIS2 (located in nucleus) [direct assay: PMID 7705654]
- SIS2 (part of CoA-synthesizing protein complex) [direct assay: PMID 23789928]
- SIS2 (part of phosphopantothenoylcysteine decarboxylase complex) [direct assay: PMID 19915539]